HNK-1
KEGG glycan G01695
Also called: LK1; (Gal)2 (Glc)1 (GlcA)1 (GlcNAc)1 (S)1

[Properties]
Mass: 963.8
Composition: (Gal)2 (Glc)1 (GlcA)1 (GlcNAc)1 (S)1

[Classification]
Glycan epitopes [br08111.html]
